RHEA:48216: hexacosanoyl-CoA + oxidized [electron-transfer flavoprotein] + H(+) = (2E)-hexacosenoyl-CoA + reduced [electron-transfer flavoprotein]

Left side:
- hexacosanoyl-CoA [hexacosanoyl-CoA(4−)]: CHEBI:64868; formula C47H82N7O17P3S, charge -4; SMILES CCCCCCCCCCCCCCCCCCCCCCCCCC(=O)SCCNC(=O)CCNC(=O)[C@H](O)C(C)(C)COP(=O)([O-])OP(=O)([O-])OC[C@H]1O[C@@H](n2cnc3c(N)ncnc32)[C@H](O)[C@@H]1OP(=O)([O-])[O-]
- oxidized [electron-transfer flavoprotein]: GENERIC:10685; reactive part FAD (CHEBI:57692)
- H(+) [hydron]: CHEBI:15378; formula H, charge 1; SMILES [H+]
Right side:
- (2E)-hexacosenoyl-CoA [trans-2-hexacosenoyl-CoA(4−)]: CHEBI:74281; formula C47H80N7O17P3S, charge -4; SMILES CCCCCCCCCCCCCCCCCCCCCCC/C=C/C(=O)SCCNC(=O)CCNC(=O)[C@H](O)C(C)(C)COP(=O)([O-])OP(=O)([O-])OC[C@H]1O[C@@H](n2cnc3c(N)ncnc32)[C@H](O)[C@@H]1OP(=O)([O-])[O-]
- reduced [electron-transfer flavoprotein]: GENERIC:10686; reactive part FADH2 (CHEBI:58307)
Reaction SMILES (left to right): CCCCCCCCCCCCCCCCCCCCCCCCCC(=O)SCCNC(=O)CCNC(=O)[C@H](O)C(C)(C)COP(=O)([O-])OP(=O)([O-])OC[C@H]1O[C@@H](N2C=NC3=C2N=CN=C3N)[C@H](O)[C@@H]1OP(=O)([O-])[O-].CC1=CC2=C(C=C1C)N(C[C@H](O)[C@H](O)[C@H](O)COP(=O)([O-])OP(=O)([O-])OC[C@H]1O[C@@H](N3C=NC4=C3N=CN=C4N)[C@H](O)[C@@H]1O)C1=NC(=O)[N-]C(=O)C1=N2.[H+]>>CCCCCCCCCCCCCCCCCCCCCCC/C=C/C(=O)SCCNC(=O)CCNC(=O)[C@H](O)C(C)(C)COP(=O)([O-])OP(=O)([O-])OC[C@H]1O[C@@H](N2C=NC3=C2N=CN=C3N)[C@H](O)[C@@H]1OP(=O)([O-])[O-].CC1=CC2=C(C=C1C)N(C[C@H](O)[C@H](O)[C@H](O)COP(=O)([O-])OP(=O)([O-])OC[C@H]1O[C@@H](N3C=NC4=C3N=CN=C4N)[C@H](O)[C@@H]1O)C1=C(N2)C(=O)NC(=O)N1
Status: approved, chemically balanced.
Gene Ontology function: GO:0017099 very-long-chain fatty acyl-CoA dehydrogenase activity
Specific form of: a very-long-chain 2,3-saturated fatty acyl-CoA + oxidized [electron-transfer flavoprotein] + H(+) = a very-long-chain (2E)-enoyl-CoA + reduced [electron-transfer flavoprotein] (RHEA:19181)

Literature: PMID:21237683
